Ortholog: putative acetyltransferase
KEGG ortholog K03824
Symbol: yhbS
EC: 2.3.1.-

[Functional classification]
  KEGG Orthology (KO) > Not Included in Pathway or Brite > Unclassified: metabolism > Enzymes with EC numbers

[Genes in model organisms]
  Escherichia coli K-12 MG1655: yhbS, yjhQ
  Pseudomonas aeruginosa PAO1: PA0711
  Synechocystis sp. PCC 6803: sll6060

[Cross-references]
  COG: COG3153
